heme degradation II (MetaCyc pathway; reactions matched in BKMS-react)

1. protoheme + 6 reduced ferredoxin [iron-sulfur] cluster + 3 O2 + 6 H+ = biliverdin + Fe2+ + CO + 6 oxidized ferredoxin [iron-sulfur] cluster + 3 H2O
   enzyme: heme oxygenase (biliverdin-producing, ferredoxin) (EC 1.14.15.20)
   note: natural substrates, generic, protein
   ids: MetaCyc RXN-17523; BRENDA BR51703
Gene names in square brackets are Swiss-Prot proteins with that EC number.